Organism: Bos taurus
Type: enzyme
General function: Involved in heme binding
Specific function: Involved in oxygen transport from the lung to the various peripheral tissues.

Associated metabolites:
Iron; Oxygen; Heme

Protein: Hemoglobin fetal subunit beta (UniProt P02081, BMDBP01558)